MIR147A (microRNA 147)
Signalling relations curated in SPIKE. Organism: Homo sapiens.

- Downstream: MIR147A inhibits (-) VEGFA. activity assay [Ye 2008, PMID 18320040]